PtxS regulon
Citrobacter koseri ATCC BAA-895, RegPrecise 3

Biological process: 2-ketogluconate utilization
Effector: 2-keto-D-gluconate
Regulator family: LacI
Regulator locus tag: CKO_05005
Regulog: PtxS - Enterobacteriales
Regulator type: Transcription factor
Regulation mode: repressor
Size: 4 genes in 1 operons
Method: comparative genomics reconstruction; positions are relative to the first gene's start codon

Regulated operons:
Operon kguE-kguK-kguT-kguD
  Site: CTTTGGAACCGGTTCCATCT at -55 (score 7.1)
  kguE (CKO_05006): Epimerase KguE
  kguK (CKO_05007): 2-ketogluconate kinase (EC 2.7.1.13)
  kguT (CKO_05008): 2-ketogluconate transporter
  kguD (CKO_05009): 2-ketogluconate 6-phosphate reductase (EC 1.1.1.43)
